Pathway: trehalose biosynthesis
Organism: Mycobacterium marinum (strain ATCC BAA-535 / M)

Class: Glycan biosynthesis

Member: Trehalose-6-phosphate synthase, gene otsA (MMAR_4978), UniProt B2HHY2, EC 2.4.1.15, 2.4.1.347
  ADP-alpha-D-glucose + D-glucose 6-phosphate = alpha,alpha-trehalose 6-phosphate + ADP + H(+) [RHEA:53880]
  CDP-alpha-D-glucose + D-glucose 6-phosphate = alpha,alpha-trehalose 6-phosphate + CDP + H(+) [RHEA:53884]
  GDP-alpha-D-glucose + D-glucose 6-phosphate = alpha,alpha-trehalose 6-phosphate + GDP + H(+) [RHEA:14605]
  TDP-alpha-D-glucose + D-glucose 6-phosphate = 5-methyl-UDP + alpha,alpha-trehalose 6-phosphate + H(+) [RHEA:53888]
  D-glucose 6-phosphate + UDP-alpha-D-glucose = alpha,alpha-trehalose 6-phosphate + UDP + H(+) [RHEA:18889]
  Evidence for the pathway: by similarity
Member: Trehalose-phosphate phosphatase, gene otsB (MMAR_1156), UniProt B2HDP8, EC 3.1.3.12
  alpha,alpha-trehalose 6-phosphate + H2O = alpha,alpha-trehalose + phosphate [RHEA:23420]
  Cofactors: Mg(2+)
  Function: Removes the phosphate from trehalose 6-phosphate to produce free trehalose.
